MNXR181077: alcohol dehydrogenase [NAD(P)+]

Reaction: NADH + H(+) + 2-methylpropanal = butan-1-ol + NAD(+)
Mass and charge balanced.
EC numbers: 1.1.1.71 (alcohol dehydrogenase [NAD(P)(+)])

The same reaction in each source database:
- ModelSEED rxn35741 (alcohol dehydrogenase [NAD(P)+]; ALCOHOL-DEHYDROGENASE-NADP+-RXN.c.metaexp.BUTANOL_CPD-7000_NAD_NADH; alcohol dehydrogenase [NAD(P)]; alcohol:NAD(P)+ oxidoreductase; aldehyde reductase (NADPH/NADH); retinal reductase): NAD + n-Butanol = NADH + H+ + isobutanal
